Automatic matches of the figure's words to Homo sapiens gene names (unchecked): RHOA, CDH1, CTNNB1

Caption: At sites of cell-cell contact, the extracellular domains of E-cadherin bind to E-cadherins on neighboring cells to provide strong cell–cell adhesion, while the cytoplasmic domain recruits catenins, which in turn associate with additional cytoskeletal and regulatory proteins, such as vinculin and centralspindlin. In response to force, cadherin induces the activation of Abelson tyrosine kinase (Abl) which leads to the phosphorylation of vinculin at Y822. This signaling event is necessary for the activation of the Rho GTPase pathway, ultimately leading to cadherin-mediated cell stiffening. At cell-matrix adhesions activated integrins interact with the extracellular matrix on the outside of the cell, which triggers activation of intracellular signaling and recruitment of actin binding proteins, such as talin and vinculin. In response to force, the integrins recruit and activate two distinct signaling pathways that trigger recruitment of two RhoA guanine nucleotide exchange factors, LARG and GEF-H1. These integrin-mediated signaling events are critical for the force-induced activation of RhoA and the reinforcement of integrin-actin linkages at the cell-matrix adhesions. Abl=Abelson tyrosine kinase; ROCK=Rho associated protein kinase; MLCK=myosin light chain kinase; MLC=myosin light chain; GEF-H1=guanine nucleotide exchange factor H1; LARG= leukemia-associated Rho-GEF; ECM=extracellular matrix
Paper: Mechanisms Linking Mechanotransduction and Cell Metabolism. Alicia M. Salvi, et al. Curr Opin Cell Biol. 2018 Oct;54:114-120. PMC6487484, Figure 1:
Pathway figure: Mechanisms Linking Mechanotransduction and Cell Metabolism
